# fatty acid kinase fatty acid binding subunit
KEGG ortholog K25232
Symbol: fakB

Functional classification
* KEGG Orthology (KO) > Not Included in Pathway or Brite > Unclassified: metabolism > Lipid metabolism

Genes in model organisms
* Bacillus subtilis subsp. subtilis 168: yitS, yviA
* Mycobacterium tuberculosis H37Rv: Rv2417c

Cross-references
* COG: COG1307

References
* Parsons JB et al. Identification of a two-component fatty acid kinase responsible for host fatty acid incorporation by Staphylococcus aureus. Proc Natl Acad Sci U S A 111:10532-7 (2014) doi:10.1073/pnas.1408797111
